iWFL_1372: Cysteine Metabolism
Organism: Escherichia coli W
14 reactions and 25 genes.

1. Alanyl aminopeptidase (cys-gly), EC 3.4.11.2, 3.4.13.18, 3.4.11.23, 3.4.11.1, 3.4.13.-
   Cys Gly + H2O → L-Cysteine + Glycine  (cytosol)
   Genes: pepD or pepN or pepA or pepB

2. Cysteine Desulfhydrase, EC 4.4.1.28, 4.4.1.8, 4.4.1.1
   L-Cysteine + H2O → Hydrogen sulfide + Ammonium + Pyruvate  (cytosol)
   Genes: tnaA or metC

3. Cysteine synthase, EC 2.5.1.47, 2.5.1.65
   O-Acetyl-L-serine + Hydrogen sulfide → Acetate + L-Cysteine + H+  (cytosol)
   Genes: cysK or cysM

4. D-cysteine desulfhydrase, EC 4.4.1.15
   D-Cysteine + H2O → Hydrogen sulfide + Ammonium + Pyruvate  (cytosol)
   Genes: dcyD

5. L-cysteine sulfinic acid desulfurase, EC 4.1.1.12, 4.4.1.1
   3-Sulfino-L-alanine + 2 H+ → L-Alanine + Sulfur dioxide  (cytosol)
   Genes: csdA

6. 3-mercaptopyruvate sulfurtransferase, EC 2.8.1.2
   Hydrogen cyanide + Mercaptopyruvate → H+ + Pyruvate + Thiocyanate  (cytosol)
   Genes: sseA

7. Sulfate adenyltransferase, EC 2.7.7.4
   ATP + GTP + H2O + Sulfate → Adenosine 5'-phosphosulfate + GDP + Phosphate + Diphosphate  (cytosol)
   Genes: cysN and cysD

8. Adenylyl-sulfate kinase, EC 2.7.1.25
   Adenosine 5'-phosphosulfate + ATP → ADP + H+ + 3'-Phosphoadenylyl sulfate  (cytosol)
   Genes: cysC

9. Phosphoadenylyl-sulfate reductase (thioredoxin), EC 1.8.4.8
   3'-Phosphoadenylyl sulfate + Reduced thioredoxin → 2 H+ + Adenosine 3',5'-bisphosphate + Sulfite + Oxidized thioredoxin  (cytosol)
   Genes: (cysH and trxC) or (cysH and trxA)

10. 3',5'-bisphosphate nucleotidase, EC 3.1.3.7, 3.1.3.97
   H2O + Adenosine 3',5'-bisphosphate → AMP + Phosphate  (cytosol)
   Genes: cysQ

11. Sulfite reductase (NADPH2), EC 1.8.1.2
   5 H+ + 3 Nicotinamide adenine dinucleotide phosphate - reduced + Sulfite → 3 H2O + Hydrogen sulfide + 3 Nicotinamide adenine dinucleotide phosphate  (cytosol)
   Genes: cysI and cysJ

12. Phosphoadenylyl-sulfate reductase (glutaredoxin), EC 1.8.4.8
   Glutaredoxin (reduced) + 3'-Phosphoadenylyl sulfate → Glutaredoxin (oxidized) + 2 H+ + Adenosine 3',5'-bisphosphate + Sulfite  (cytosol)
   Genes: (cysH and grxA) or (cysH and grxB) or (cysH and grxD) or (cysH and grxC)

13. Serine O-acetyltransferase, EC 2.3.1.30
   Acetyl-CoA + L-Serine ⇌ O-Acetyl-L-serine + Coenzyme A  (cytosol)
   Genes: cysE

14. S-sulfo-L-cysteine sulfite lyase
   2 Reduced glutathione + S-Sulfo-L-cysteine → L-Cysteine + Oxidized glutathione + H+ + Sulfite  (cytosol)

Genes: cysC, pepD, pepN, pepA, pepB, cysQ, dcyD, tnaA, metC, cysK, cysM, csdA, sseA, cysH, trxC, trxA, grxA, grxB, grxD, grxC, cysN, cysD, cysE, cysI, cysJ